USP50: innate immunity interactions
Curated in InnateDB. Organism: Homo sapiens.

- USP50 interacts with CEBPD (physical association; USP50 dna). chromatin immunoprecipitation array, keratinocyte, breast, PMID 21072181